Oxaliplatin
Rodentia, Comparative Toxicogenomics Database, MeSH D000077150

Oxaliplatin affects the activity of protein:
- SCN5A (PMID 19422847)
